Caption: Overview of S. cerevisiae metabolic pathways involving amino acids. (Based on figures in reference and expanded using information from the YeastPathways database [https://pathway.yeastgenome.org/] and the KEGG pathway database [http://www.genome.jp/kegg/pathway.html].) Not all reactions and intermediates are shown. Boxes with double gray lines indicate reactions known or predicted to take place within the mitochondrial matrix. Proteinogenic amino acids are indicated by their three-letter codes. α-KG, α-ketoglutarate; AICAR, aminoimidazole carboxamide ribonucleotide; Cit, citrulline; GABA, γ-aminobutyrate; Orn, ornithine; PRPP, phosphoribosylpyrophosphate.
Paper: Regulation of Amino Acid Transport in Saccharomyces cerevisiae. Frans Bianchi, et al. Microbiol Mol Biol Rev. 2019 Dec;83(4):e00024-19. PMC7405077, F3
Pathway figure: Overview of S. cerevisiae metabolic pathways involving amino acids
